HIF-1A and HIF-1B
Role of hypoxia inducible factor-1 in cancer stem cells. Qi Zhang, et al. Mol Med Rep. 2021 Jan;23(1):17. PMC7673349, F1

Schematic diagram of HIF-1α and HIF-1β. Under hypoxic conditions, the PI3K/Akt/mTOR pathway and MAPK (RAF/MEK/ERK) pathway regulate HIF-1α transcriptional activity. The upregulated HIF-1α and HIF-1β form a heterodimer to regulate the expression of HIF-1α target genes with the participation of co-activators CBP/p300. Under normoxia, FIH hydroxylates asparagine (N803) residue within C-TAD to block the cooperative binding of CBP/p300 and C-TAD. PHD, whose activity depends on ferrous, dioxygen and 2-oxoglutarate, is involved in the hydroxylation of HIF-1α. Additionally, VHL, a tumor suppressor, regulates the expression of HIF-1α through ubiquitination and proteasome degradation. HIF-1, hypoxia inducible factor-1; CBP, CREB binding protein; FIH, factor inhibiting HIF-1; PHD, prolyl hydroxylase; VHL, Von Hippel-Lindau; Ub, ubiquitination; HRE, hypoxic response element; TAD, transactivation domain.

Text mining of the figure suggests these Mus musculus genes: Vhl, oh, Hif1a, Mtor
